Text mining of the figure suggests these Homo sapiens genes: HDAC4, HDAC6, HDAC1, HDAC3

Caption: A proposed model of the histone H3 clipping pathway and summarization of H3F dynamics across the Tetrahymena life cycle. As shown in the left panel, synthesizing our findings with previously reported data, we proposed a four-stage sequential model for H3 proteolytic processing: Stage 1, where newly synthesized H3 undergoes deposition-related acetylation for nucleosome assembly; Stage 2, in which mature chromatin is deacetylated by histone deacetylase (HDAC) to prepare the substrate; Stage 3, where the unknown H3 clippase acts at the nucleosomal level to generate the truncated H3F; and Stage 4, where phosphorylation at the serine 10 residue is catalyzed by an unknown kinase. The right panel delineates the spatiotemporal dynamics of H3F, showing that H3 clipping is active during vegetative growth to produce H3F. During starvation and early conjugation, although new clipping ceases, H3F persists, suggesting its role in maintaining chromatin stability. In the new MAC development stage, H3F is actively removed along with micronucleus-specific markers like MLH1, likely through a replacement mechanism driven by incorporation of new histones. This transition is marked by the establishment of transcriptionally active macronuclear epigenetic signatures, including DNA N6-adenine methylation (6mA), H3K4me3, histone acetylation, and H2A.Z. Finally, upon returning to nutrients and undergoing one round of cell division, H3 clipping re-emerges specifically within the MIC
Paper: Specific tracking of N-terminal clipping on histone H3 in Tetrahymena enabled by a custom branched-peptide antibody. Fan Wei, et al. Mar Life Sci Technol. 2026 May;8(2). PMC13198579, F5
Pathway figure: Proposed model of the histone H3 clipping pathway and summarization of H3F dynamics across the Tetrahymena life cycle
